EC 1.1.1.34: hydroxymethylglutaryl-CoA reductase (NADPH)

Reaction catalysed:
- (R)-mevalonate + 2 NADP(+) + CoA = (3S)-3-hydroxy-3-methylglutaryl-CoA + 2 NADPH + 2 H(+)
Other names: 3-hydroxy-3-methylglutaryl-coenzyme A reductase; HMG-CoA reductase
Comments:
- The enzyme is inactivated by EC 2.7.11.31 and reactivated by EC 3.1.3.47.
Class: Oxidoreductases (EC 1.-.-.-) > Acting on the CH-OH group of donors (EC 1.1.-.-) > With NAD(+) or NADP(+) as acceptor (EC 1.1.1.-)
Rhea reactions: (R)-mevalonate + 2 NADP(+) + CoA = (3S)-3-hydroxy-3-methylglutaryl-CoA + 2 NADPH + 2 H(+) (RHEA:15989)
Pathways recorded on its proteins:
- Metabolic intermediate biosynthesis; (R)-mevalonate biosynthesis; (R)-mevalonate from acetyl-CoA (65)
- Polyketide biosynthesis (1)
- Polyketide biosynthesis; lovastatin biosynthesis (1)

Swiss-Prot proteins (67 in 54 organisms):
- Aeropyrum pernix (strain ATCC 700893 / DSM 11879 / JCM 9820 / NBRC 100138 / K1): hmgA (Q9YAS4)
- Agrotis ipsilon (Black cutworm moth): HMGR (O76819)
- Arabidopsis thaliana (Mouse-ear cress): HMG1 (P14891), HMG2 (P43256)
- Archaeoglobus fulgidus (strain ATCC 49558 / DSM 4304 / JCM 9628 / NBRC 100126 / VC-16): hmgA (O28538)
- Aspergillus fumigatus (strain ATCC MYA-4609 / CBS 101355 / FGSC A1100 / Af293) (Neosartorya fumigata): hmg1 (Q4WHZ1), hmg2 (Q4WSY2)
- Aspergillus nidulans (strain FGSC A4 / ATCC 38163 / CBS 112.46 / NRRL 194 / M139) (Emericella nidulans): AN1593 (C8VN86)
- Aspergillus terreus: Q9Y7D2
- Aspergillus terreus (strain NIH 2624 / FGSC A1156): ATEG_09965 (Q0C8L9)
- Blattella germanica (German cockroach) (Blatta germanica): P54960
- Bos taurus (Bovine): HMGCR (A7Z064)
- Camptotheca acuminata (Happy tree): P48021
- Candida albicans (strain SC5314 / ATCC MYA-2876) (Yeast): HMG1 (A0A1D8PD39)
- Cannabis sativa (Hemp) (Marijuana): HMGR1 (A0A7J6H013), HMGR2 (A0A803NI27)
- Capsicum annuum (Capsicum pepper): HMGR2 (Q9XEL8)
- Catharanthus roseus (Madagascar periwinkle) (Vinca rosea): HMGR (Q03163)
- Cricetulus griseus (Chinese hamster) (Cricetulus barabensis griseus): HMGCR (P00347)
- Dictyostelium discoideum (Social amoeba): hmgA (P34135), hmgB (P34136)
- Drosophila melanogaster (Fruit fly): Hmgcr (P14773)
- Fusarium fujikuroi (Bakanae and foot rot disease fungus) (Gibberella fujikuroi): HMGR (P0CT44)
- Ganoderma lucidum (Ling zhi medicinal fungus) (Bracket fungus): B2KX91
- Gibberella fujikuroi (strain CBS 195.34 / IMI 58289 / NRRL A-6831) (Bakanae and foot rot disease fungus) (Fusarium fujikuroi): HMGR (S0DQM8)
- Gibberella zeae (strain ATCC MYA-4620 / CBS 123657 / FGSC 9075 / NRRL 31084 / PH-1) (Wheat head blight fungus) (Fusarium graminearum): HMG1 (I1RXX1)
- Gossypium hirsutum (Upland cotton) (Gossypium mexicanum): HMG1 (O64966), HMG2 (O64967)
- Halobacterium salinarum (strain ATCC 29341 / DSM 671 / R1): hmgA (B0R6J9)
- Haloferax volcanii (strain ATCC 29605 / DSM 3757 / JCM 8879 / NBRC 14742 / NCIMB 2012 / VKM B-1768 / DS2) (Halobacterium volcanii): hmgA (Q59468)
- Hevea brasiliensis (Para rubber tree) (Siphonia brasiliensis): HMGR1 (P29057), HMGR2 (P29058), HMGR3 (Q00583)
- Homo sapiens (Human): HMGCR (P04035)
- Mesocricetus auratus (Golden hamster): HMGCR (P09610)
- Methanocaldococcus jannaschii (strain ATCC 43067 / DSM 2661 / JAL-1 / JCM 10045 / NBRC 100440) (Methanococcus jannaschii): hmgA (Q58116)
- Methanothermobacter thermautotrophicus (strain ATCC 29096 / DSM 1053 / JCM 10044 / NBRC 100330 / Delta H) (Methanobacterium thermoautotrophicum): hmgA (O26662)
- Monascus pilosus (Red mold): mokG (Q3S2U3)
- Mus musculus (Mouse): Hmgcr (Q01237)
- Nicotiana sylvestris (Wood tobacco) (South American tobacco): HMGR (Q01559)
- Oryctolagus cuniculus (Rabbit): HMGCR (Q29512)
- Oryza sativa subsp. indica (Rice): HMG1 (A2X8W3)
- Oryza sativa subsp. japonica (Rice): HMG1 (Q0DY59), HMG3 (Q9XHL5)
- Panax ginseng (Korean ginseng): HMGR1 (A0A0A1C3I2), HMGR2 (A0A0A1C930), HMGR2 (U5JCC6)
- Penicillium citrinum: mlcD (Q8J0F4)
- Phycomyces blakesleeanus (strain ATCC 8743b / DSM 1359 / FGSC 10004 / NBRC 33097 / NRRL 1555): hmgA (Q12649)
- Pongo abelii (Sumatran orangutan) (Pongo pygmaeus abelii): HMGCR (Q5R6N3)
- Pyrococcus abyssi (strain GE5 / Orsay): hmgA (Q9V1R3)
- Pyrococcus horikoshii (strain ATCC 700860 / DSM 12428 / JCM 9974 / NBRC 100139 / OT-3): hmgA (O59469)
- Rattus norvegicus (Rat): Hmgcr (P51639)
- Saccharolobus solfataricus (strain ATCC 35092 / DSM 1617 / JCM 11322 / P2) (Sulfolobus solfataricus): hmgA (O08424)
- Saccharomyces cerevisiae (strain ATCC 204508 / S288c) (Baker's yeast): HMG1 (P12683), HMG2 (P12684)
- Schistosoma mansoni (Blood fluke): P16237
- Schizosaccharomyces pombe (strain 972 / ATCC 24843) (Fission yeast): hmg1 (Q10283)
- Solanum lycopersicum (Tomato) (Lycopersicon esculentum): HMG2 (P48022)
- Solanum tuberosum (Potato): HMG1 (P48020), HMG2 (Q41437), HMG3 (Q41438)
- Strongylocentrotus purpuratus (Purple sea urchin): HMGCR (P16393)
- Sus scrofa (Pig): HMGCR (Q1W675)
- Williopsis jadinii (Torula yeast) (Cyberlindnera jadinii): HMG (O74164)
- Xenopus laevis (African clawed frog): hmgcr (P20715)
- Zea mays (Maize): HMGR (O24594)
